Maribavir Action Pathway (SMP0126181, PW127766)

Organism: Homo sapiens
Category: Metabolite Pathway / Drug Action

Description:
Maribavir, known as the brand name Livtencity, is a benzimidazole riboside that inhibits cytomegalovirus (CMV) pUL97 kinase used to treat refractory post-transplant CMV infections. Human cytomegalovirus is a herpesvirus that is a common infection following stem cell or organ transplants. Like other herpesviruses, it tends to presist in the host and become reactivated under immunosuppressive conditions, such as during a transplant. Maribavir competitively inhibits human CMV pUL97 viral protein kinase which plays a role in viral egress, and viral replication or regulation of hot cell cycle progression. It has been found to participate in the acquisition of tegument during virion morphogenesis. It has also been found to phosphorylate the nuclear egress complex, which allows to viral release from the host cell. It also plays a role in the phosphorylation of Lamins-A/C and DNA polymerase. Lamin-A/C contributes to viral release with the nuclear egress complex, while DNA polymerase is essential in DNA replication. The inhibition of pUL97 viral protein kinase results in a viable, but severely defective virus upon replication. The exact reasons for this remain poorly defined.

Proteins:
serine/threonine protein kinase

Genes in the diagram:
CDR20291_0805

Compounds and other labels in the diagram:
Glycoprotein; Inhibition; Phosphate; Protein; Ribosome

References:
PMID 19136435, PMID 25339763, PMID 31548682, PMID 31291580, PMID 29126136